DUMP biosynthesis in Nanoarchaeum equitans (strain Kin4-M)

Class: Pyrimidine metabolism

Sub-pathway: dUMP from dCTP
Step 1 of 1: dCTP deaminase, dUMP-forming, gene dcd (NEQ316), UniProt Q74MA7, EC 3.5.4.30
  dCTP + 2 H2O = dUMP + NH4(+) + diphosphate [RHEA:19205]
  Evidence for the pathway: by sequence model
